Organism: Homo sapiens
Source: UniProt tissue, tissue

Members (16):
1. ABCC11, ATP6V1B1, ATP6V1B2, ATP6V1E1, ATP6V1G1, CILP, CILP2, IMPG1, OSTN, POTED, PROK1, PROKR1, PTPRQ, SLC12A1, SLC12A3, SLC27A6

Category: Localizes